Pdgfa
Organism: Mus musculus
Protein name: Platelet-derived growth factor subunit A

Receptors in cell-cell communication lists:
- Pdgfra (Platelet-derived growth factor receptor alpha): listed by Baccin 2020, Cain 2020, CellChatDB v2, CellTalkDB, ConnectomeDB2025, Ding 2016, LIANA mouse consensus, NicheNet v1, OmniPath ligrecextra, Skelly 2018, Yuzwa 2016; PDGF signalling; secreted signaling; inferred from the human pair; stimulation; GrowthFactor; secreted ligand; curators' verdict: correct; PMID 15207812, 15207811, 2544881, 7679113, 21071413, 25241761, 11297552, 11803579, 15767546, 28267575, 23331499, 9739761
- Pdgfrb (Platelet-derived growth factor receptor beta): listed by Baccin 2020, Cain 2020, CellChatDB v2, CellTalkDB, LIANA mouse consensus, NicheNet v1, OmniPath ligrecextra, Skelly 2018; PDGF signalling; secreted signaling; stimulation; GrowthFactor; secreted ligand; curators' verdict: irrelevant; PMID 15207812, 7543232, 11870082, 7679113, 25737405
- Pik3cb (Phosphatidylinositol 4,5-bisphosphate 3-kinase catalytic subunit beta isoform): listed by NicheNet v1; predicted